Equation: (E)-4-hydroxyphenylacetaldehyde oxime + reduced [NADPH--hemoprotein reductase] + O2 = (S)-4-hydroxymandelonitrile + oxidized [NADPH--hemoprotein reductase] + 2 H2O + H(+)
Participants:
- (E)-4-hydroxyphenylacetaldehyde oxime [(E)-(4-hydroxyphenyl)acetaldehyde oxime]: CHEBI:15666; formula C8H9NO2, charge 0; SMILES O/N=C/Cc1ccc(O)cc1
- reduced [NADPH--hemoprotein reductase]: GENERIC:11964; reactive part FMNH2 (CHEBI:57618)
- O2 [dioxygen]: CHEBI:15379; formula O2, charge 0; SMILES O=O
- (S)-4-hydroxymandelonitrile: CHEBI:16660; formula C8H7NO2, charge 0; SMILES N#C[C@@H](O)c1ccc(O)cc1
- oxidized [NADPH--hemoprotein reductase]: GENERIC:11965; reactive part FMN (CHEBI:58210)
- H(+) [hydron]: CHEBI:15378; formula H, charge 1; SMILES [H+]
- 2 x H2O [water]: CHEBI:15377; formula H2O, charge 0; SMILES O
Reaction SMILES (left to right): [H]/C(CC1=CC=C(O)C=C1)=N\O.CC1=C(C)C=C2C(=C1)NC1=C(NC(=O)NC1=O)N2C[C@H](O)[C@H](O)[C@H](O)COP(=O)([O-])[O-].O=O>>N#C[C@@H](O)C1=CC=C(O)C=C1.CC1=C(C)C=C2C(=C1)/N=C1/C(=O)[N-]C(=O)N=C1N2C[C@H](O)[C@H](O)[C@H](O)COP(=O)([O-])[O-].[H]O[H].[H]O[H].[H+]
Status: approved, chemically balanced.

Enzymes curated in Swiss-Prot (1 proteins, 1 organisms):
- Sorghum bicolor (Sorghum) (Sorghum vulgare): CYP71E1 (O48958; physiological direction left-to-right; experimental; PMID:26361733)

Literature: PMID:15665094, PMID:12114576, PMID:26361733

Enzyme classification: EC 1.14.14.37, 4-hydroxyphenylacetaldehyde oxime monooxygenase
Gene Ontology function: GO:0050592 4-hydroxyphenylacetaldehyde oxime monooxygenase activity
Cross-references: MetaCyc 1.14.13.68-RXN; KEGG R05728
Comment: Multi-step reaction: RHEA:50724, RHEA:50728 and RHEA:50732.
Rhea entry RHEA:18401.
